# Ace2
Organism: Mus musculus
Protein name: Angiotensin-converting enzyme 2

Receptors in cell-cell communication lists:
1. Slc6a19 (Sodium-dependent neutral amino acid transporter B(0)AT1): listed by OmniPath ligrecextra; PMID 34433803, 34189428, 36057605, 32132184, 33737693, 37684251